Graphic illustrates the Notch signaling pathway in its “OFF” and “ON” states
Epithelial–Mesenchymal Transition in Cancer: Insights Into Therapeutic Targets and Clinical Implications. Dhasarathdev Srinivasan, et al. MedComm (2020). 2025 Sep;6(9). PMC12394892, F3

The graphic illustrates the Notch signaling pathway in its “OFF” and “ON” states. In the “OFF” state, Delta Serrate ligands do not bind to the Notch receptor, keeping it inactive, and the intracellular domain (NICD) attaches to the cell membrane. In the “ON” state, ligand binding activates the receptor, leading to its cleavage by γ‐secretase, which releases NICD. The NICD then enters the nucleus, where it converts the transcription factor CSL from a repressor to an activator. Together with the coactivator Mam, this complex initiates the transcription of target genes that are crucial for cellular functions
